cbr4, carbonyl reductase 4 (Danio rerio)
========================================

Lipid-related gene in the LIPID MAPS Proteome Database (LMP011724). Gene ID 402954. UniProt Q6P0H7.

Synonyms: zgc:77144; im:6908596
Alternate names: carbonyl reductase family member 4; quinone reductase CBR4; 3-oxoacyl-[acyl-carrier-protein] reductase
EC Number: 1.-.-.-
Function: The heteroteramer with HSD17B8 has NADH-dependent 3- ketoacyl-acyl carrier protein reductase activity. May play a role in biosynthesis of fatty acids in mitochondria. The homotetramer may act as NADPH-dependent quinone reductase. Has broad substrate specificity and reduces 9,10-phenanthrenequinone, 1,4-benzoquinone and various other o-quinones and p-quinones (in vitro) (By similarity). {ECO:0000250}.
Pathway: Lipid metabolism; fatty acid biosynthesis.
Similarity: Belongs to the short-chain dehydrogenases/reductases (SDR) family. {ECO:0000305}.
Subcellular Location: Mitochondrion matrix {ECO:0000250}.
Subunit: Homotetramer. Heterotetramer with HSD17B8; contains two molecules of HSD17B8 and CBR4 (Potential). {ECO:0000305}.
GO function: oxidoreductase activity (IEA)
GO process: fatty acid biosynthetic process (IEA)
GO component: mitochondrion (IEA)
Domains: Glucose/ribitol dehydrogenase; NAD(P)-binding domain; Short-chain dehydrogenase/reductase SDR; Short-chain dehydrogenase/reductase, conserved site